Cox17 (MGI:MGI:1333806)
Organism: Mus musculus
Type: Gene Ontology causal activity model

Annotated activities:
- Cox17 has copper ion binding [direct assay: PMID 12370308]
- Cox17 has enzyme activator activity [mutant phenotype: PMID 12370308]
Other statements:
- Cox17 (located in mitochondrion) [high throughput direct assay: PMID 18614015]